trans-2,4-C16-CoA (cpd16866) in ModelSEED biochemistry

Formed in:
- trans-3,5-C16-CoA <=> trans-2,4-C16-CoA (rxn12889)
Consumed in:
- NADPH + H+ + trans-2,4-C16-CoA <=> NADP + trans-2-C16-CoA (rxn13090)